Organism: Mus musculus
Source: TRRUST v2
Content: regulatory links found by sentence-based text mining and checked by hand

Repressed targets (2):
- Myod1 (myogenic differentiation 1): PMID 9671483
- Myog (myogenin): PMID 9671483

Transcription factor: Hbp1 (high mobility group box transcription factor 1)
